Organism: Herpetosiphon aurantiacus (strain ATCC 23779 / DSM 785 / 114-95)

Sub-pathway: D-glyceraldehyde 3-phosphate from glycerone phosphate
Step 1 of 1: Triosephosphate isomerase, gene tpiA (Haur_1923), UniProt A9AUN9, EC 5.3.1.1
  D-glyceraldehyde 3-phosphate = dihydroxyacetone phosphate [RHEA:18585]
  Location: Cytoplasm
  Evidence for the pathway: by sequence model

Sub-pathway: pyruvate from D-glyceraldehyde 3-phosphate
Step 2 of 5: Phosphoglycerate kinase, gene pgk (Haur_4845), UniProt A9B312, EC 2.7.2.3
  (2R)-3-phosphoglycerate + ATP = (2R)-3-phospho-glyceroyl phosphate + ADP [RHEA:14801]
  Location: Cytoplasm
  Evidence for the pathway: by sequence model
Step 3 of 5: 2,3-bisphosphoglycerate-independent phosphoglycerate mutase, gene gpmI (Haur_0882), UniProt A9AYE8, EC 5.4.2.12
  (2R)-2-phosphoglycerate = (2R)-3-phosphoglycerate [RHEA:15901]
  Cofactors: Mn(2+)
  Evidence for the pathway: by sequence model

Pathway: glycolysis (carbohydrate degradation) in Herpetosiphon aurantiacus (strain ATCC 23779 / DSM 785 / 114-95).
